Pathway figure: Glucose metabolism in cancer cells
Paper: Glut 1 in Cancer Cells and the Inhibitory Action of Resveratrol as A Potential Therapeutic Strategy. Angara Zambrano, et al. Int J Mol Sci. 2019 Jul;20(13):3374. PMC6651361, F1
Candidate Homo sapiens genes, from OCR of the figure and alias matching: AK2, WDTC1, UCP2

Caption: Glucose metabolism in cancer cells. In strategy 1, glucose is uptake is by GLUT1, which is a glucose transporter overexpressed in cancer cells, and follows the glycolytic pathway to pyruvate. The first step is the phosphorylation by hexokinase (HK) and the main isoform upregulated in cancer is HK2. Under anaerobiosis, pyruvate is converted to lactate, with the regeneration of NAD+ that feeds glycolysis. This way is a source of energy for cancer cells and supplies intermediates like ribose-5-phosphate and NADPH that are required for cell proliferation. In strategy 2, pyruvate obtained by glycolysis is transformed in Acetyl-Coenzyme-A (Acetyl-CoA) that enters in the mitochondrial Krebs cycle and follows oxidative phosphorylation (OXPHOS), the main source of ATP in a normal cell. Finally, in strategy 3, the cancer cell may turn in mitochondrial uncoupling, because it could use substrates that are different of glucose as a carbon source like fatty acids, aspartate, and glutamine that feeds the Krebs cycle (anaplerotic reactions). There is a mitochondrial carrier named uncoupling protein 2 (UCP2), that has been connected with proliferation and anaplerotic mitochondrial metabolism in cancer cells. The proliferating cells can choose more than one strategy at a time.
